3-Hydroxylidocaine (cpd16374) in ModelSEED biochemistry

formula C14H23N2O2, charge 1, mass 251.0; SMILES CC[NH+](CC)CC(=O)Nc1c(C)ccc(O)c1C; InChIKey PMGUCIDDSCRAMY-UHFFFAOYSA-O

KEGG C16560; BiGG 3hlido

Formed in:
- NADPH + O2 + H+ + Lidocaine => H2O + NADP + 3-Hydroxylidocaine (rxn11822, EC 1.14.14.1)
Consumed in:
- 3-Hydroxylidocaine <=> 3-Hydroxymonoethylglycinexylidide (rxn11825)